Andrographis paniculata extract (part 2 of 2)
Rattus norvegicus, Comparative Toxicogenomics Database, MeSH C000713167

- [dan-shen root extract co-treated with Andrographis paniculata extract] results in increased expression of KIF18B mRNA (PMID 33729688)
- [dan-shen root extract co-treated with Andrographis paniculata extract] inhibits the reaction [[Oxygen deficiency co-treated with Blood Glucose deficiency co-treated with Particulate Matter] results in decreased expression of KIF20A mRNA] (PMID 33729688)
- [dan-shen root extract co-treated with Andrographis paniculata extract] inhibits the reaction [[Oxygen deficiency co-treated with Blood Glucose deficiency co-treated with Particulate Matter] results in decreased expression of KIF23 mRNA] (PMID 33729688)
- [dan-shen root extract co-treated with Andrographis paniculata extract] results in increased expression of KIF2C mRNA (PMID 33729688)
- [dan-shen root extract co-treated with Andrographis paniculata extract] inhibits the reaction [[Oxygen deficiency co-treated with Blood Glucose deficiency co-treated with Particulate Matter] results in decreased expression of KIF4A mRNA] (PMID 33729688)
- [dan-shen root extract co-treated with Andrographis paniculata extract] results in increased expression of KIFC1 mRNA (PMID 33729688)
- [dan-shen root extract co-treated with Andrographis paniculata extract] inhibits the reaction [[Oxygen deficiency co-treated with Blood Glucose deficiency co-treated with Particulate Matter] results in decreased expression of KLRK1 mRNA] (PMID 33729688)
- [dan-shen root extract co-treated with Andrographis paniculata extract] results in increased expression of KNL1 mRNA (PMID 33729688)
- [dan-shen root extract co-treated with Andrographis paniculata extract] inhibits the reaction [[Oxygen deficiency co-treated with Blood Glucose deficiency co-treated with Particulate Matter] results in decreased expression of KNSTRN mRNA] (PMID 33729688)
- [dan-shen root extract co-treated with Andrographis paniculata extract] results in increased expression of KNTC1 mRNA (PMID 33729688)
- [dan-shen root extract co-treated with Andrographis paniculata extract] inhibits the reaction [[Oxygen deficiency co-treated with Blood Glucose deficiency co-treated with Particulate Matter] results in decreased expression of LGALS3BP mRNA] (PMID 33729688)
- [dan-shen root extract co-treated with Andrographis paniculata extract] inhibits the reaction [[Oxygen deficiency co-treated with Blood Glucose deficiency co-treated with Particulate Matter] results in decreased expression of LGALS9 mRNA] (PMID 33729688)
- [dan-shen root extract co-treated with Andrographis paniculata extract] results in increased expression of LIG1 mRNA (PMID 33729688)
- [dan-shen root extract co-treated with Andrographis paniculata extract] results in increased expression of LILRB3 mRNA (PMID 33729688)
- [dan-shen root extract co-treated with Andrographis paniculata extract] results in increased expression of LIMS1 mRNA (PMID 33729688)
- [dan-shen root extract co-treated with Andrographis paniculata extract] inhibits the reaction [[Oxygen deficiency co-treated with Blood Glucose deficiency co-treated with Particulate Matter] results in decreased expression of LONRF2 mRNA] (PMID 33729688)
- [dan-shen root extract co-treated with Andrographis paniculata extract] inhibits the reaction [[Oxygen deficiency co-treated with Blood Glucose deficiency co-treated with Particulate Matter] results in decreased expression of LY6C mRNA] (PMID 33729688)
- [dan-shen root extract co-treated with Andrographis paniculata extract] inhibits the reaction [[Oxygen deficiency co-treated with Blood Glucose deficiency co-treated with Particulate Matter] results in decreased expression of LY6E mRNA] (PMID 33729688)
- [dan-shen root extract co-treated with Andrographis paniculata extract] results in increased expression of MCM10 mRNA (PMID 33729688)
- [dan-shen root extract co-treated with Andrographis paniculata extract] results in increased expression of MCM3 mRNA (PMID 33729688)
- [dan-shen root extract co-treated with Andrographis paniculata extract] results in increased expression of MCM5 mRNA (PMID 33729688)
- [dan-shen root extract co-treated with Andrographis paniculata extract] results in increased expression of MELK mRNA (PMID 33729688)
- [dan-shen root extract co-treated with Andrographis paniculata extract] inhibits the reaction [[Oxygen deficiency co-treated with Blood Glucose deficiency co-treated with Particulate Matter] results in decreased expression of MKI67 mRNA] (PMID 33729688)
- [dan-shen root extract co-treated with Andrographis paniculata extract] results in increased expression of MMS22L mRNA (PMID 33729688)
- [dan-shen root extract co-treated with Andrographis paniculata extract] results in increased expression of MOB3B mRNA (PMID 33729688)
- [dan-shen root extract co-treated with Andrographis paniculata extract] inhibits the reaction [[Oxygen deficiency co-treated with Blood Glucose deficiency co-treated with Particulate Matter] results in decreased expression of MS4A6E mRNA] (PMID 33729688)
- [dan-shen root extract co-treated with Andrographis paniculata extract] inhibits the reaction [[Oxygen deficiency co-treated with Blood Glucose deficiency co-treated with Particulate Matter] results in decreased expression of MS4A7 mRNA] (PMID 33729688)
- [dan-shen root extract co-treated with Andrographis paniculata extract] inhibits the reaction [[Oxygen deficiency co-treated with Blood Glucose deficiency co-treated with Particulate Matter] results in decreased expression of MX1 mRNA] (PMID 33729688)
- [dan-shen root extract co-treated with Andrographis paniculata extract] inhibits the reaction [[Oxygen deficiency co-treated with Blood Glucose deficiency co-treated with Particulate Matter] results in decreased expression of MX2 mRNA] (PMID 33729688)
- [dan-shen root extract co-treated with Andrographis paniculata extract] inhibits the reaction [[Oxygen deficiency co-treated with Blood Glucose deficiency co-treated with Particulate Matter] results in decreased expression of MXD4 mRNA] (PMID 33729688)
- [dan-shen root extract co-treated with Andrographis paniculata extract] results in increased expression of MYBL2 mRNA (PMID 33729688)
- [dan-shen root extract co-treated with Andrographis paniculata extract] results in increased expression of MYRF mRNA (PMID 33729688)
- [dan-shen root extract co-treated with Andrographis paniculata extract] inhibits the reaction [[Oxygen deficiency co-treated with Blood Glucose deficiency co-treated with Particulate Matter] results in decreased expression of NCAPH mRNA] (PMID 33729688)
- [dan-shen root extract co-treated with Andrographis paniculata extract] inhibits the reaction [[Oxygen deficiency co-treated with Blood Glucose deficiency co-treated with Particulate Matter] results in decreased expression of NDC80 mRNA] (PMID 33729688)
- [dan-shen root extract co-treated with Andrographis paniculata extract] results in increased expression of NEK2 mRNA (PMID 33729688)
- [dan-shen root extract co-treated with Andrographis paniculata extract] inhibits the reaction [[Oxygen deficiency co-treated with Blood Glucose deficiency co-treated with Particulate Matter] results in increased expression of NLRP3 mRNA] (PMID 33729688)
- [dan-shen root extract co-treated with Andrographis paniculata extract] inhibits the reaction [[Oxygen deficiency co-treated with Blood Glucose deficiency co-treated with Particulate Matter] results in increased expression of NLRP3 protein] (PMID 33729688)
- [dan-shen root extract co-treated with Andrographis paniculata extract] results in increased expression of NRCAM mRNA (PMID 33729688)
- [dan-shen root extract co-treated with Andrographis paniculata extract] inhibits the reaction [[Oxygen deficiency co-treated with Blood Glucose deficiency co-treated with Particulate Matter] results in decreased expression of NSD3 mRNA] (PMID 33729688)
- [dan-shen root extract co-treated with Andrographis paniculata extract] results in increased expression of NUF2 mRNA (PMID 33729688)
- [dan-shen root extract co-treated with Andrographis paniculata extract] results in increased expression of NXPH1 mRNA (PMID 33729688)
- [dan-shen root extract co-treated with Andrographis paniculata extract] inhibits the reaction [[Oxygen deficiency co-treated with Blood Glucose deficiency co-treated with Particulate Matter] results in decreased expression of OAS1A mRNA] (PMID 33729688)
- [dan-shen root extract co-treated with Andrographis paniculata extract] inhibits the reaction [[Oxygen deficiency co-treated with Blood Glucose deficiency co-treated with Particulate Matter] results in decreased expression of OAS1G mRNA] (PMID 33729688)
- [dan-shen root extract co-treated with Andrographis paniculata extract] inhibits the reaction [[Oxygen deficiency co-treated with Blood Glucose deficiency co-treated with Particulate Matter] results in decreased expression of OAS1I mRNA] (PMID 33729688)
- [dan-shen root extract co-treated with Andrographis paniculata extract] inhibits the reaction [[Oxygen deficiency co-treated with Blood Glucose deficiency co-treated with Particulate Matter] results in decreased expression of OAS2 mRNA] (PMID 33729688)
- [dan-shen root extract co-treated with Andrographis paniculata extract] inhibits the reaction [[Oxygen deficiency co-treated with Blood Glucose deficiency co-treated with Particulate Matter] results in decreased expression of OASL mRNA] (PMID 33729688)
- [dan-shen root extract co-treated with Andrographis paniculata extract] inhibits the reaction [[Oxygen deficiency co-treated with Blood Glucose deficiency co-treated with Particulate Matter] results in decreased expression of OASL2 mRNA] (PMID 33729688)
- [dan-shen root extract co-treated with Andrographis paniculata extract] results in increased expression of OLFML3 mRNA (PMID 33729688)
- [dan-shen root extract co-treated with Andrographis paniculata extract] results in increased expression of P2RY6 mRNA (PMID 33729688)
- [dan-shen root extract co-treated with Andrographis paniculata extract] inhibits the reaction [[Oxygen deficiency co-treated with Blood Glucose deficiency co-treated with Particulate Matter] results in decreased expression of PARP14 mRNA] (PMID 33729688)
- [dan-shen root extract co-treated with Andrographis paniculata extract] inhibits the reaction [[Oxygen deficiency co-treated with Blood Glucose deficiency co-treated with Particulate Matter] results in decreased expression of PARPBP mRNA] (PMID 33729688)
- [dan-shen root extract co-treated with Andrographis paniculata extract] inhibits the reaction [[Oxygen deficiency co-treated with Blood Glucose deficiency co-treated with Particulate Matter] results in decreased expression of PBK mRNA] (PMID 33729688)
- [dan-shen root extract co-treated with Andrographis paniculata extract] inhibits the reaction [[Oxygen deficiency co-treated with Blood Glucose deficiency co-treated with Particulate Matter] results in decreased expression of PCLAF mRNA] (PMID 33729688)
- [dan-shen root extract co-treated with Andrographis paniculata extract] inhibits the reaction [[Oxygen deficiency co-treated with Blood Glucose deficiency co-treated with Particulate Matter] results in decreased expression of PER3 mRNA] (PMID 33729688)
- [dan-shen root extract co-treated with Andrographis paniculata extract] results in increased expression of PHIP mRNA (PMID 33729688)
- [dan-shen root extract co-treated with Andrographis paniculata extract] inhibits the reaction [[Oxygen deficiency co-treated with Blood Glucose deficiency co-treated with Particulate Matter] results in decreased expression of PIMREG mRNA] (PMID 33729688)
- [dan-shen root extract co-treated with Andrographis paniculata extract] inhibits the reaction [[Oxygen deficiency co-treated with Blood Glucose deficiency co-treated with Particulate Matter] results in decreased expression of PIRT mRNA] (PMID 33729688)
- [dan-shen root extract co-treated with Andrographis paniculata extract] inhibits the reaction [[Oxygen deficiency co-treated with Blood Glucose deficiency co-treated with Particulate Matter] results in decreased expression of PLK1 mRNA] (PMID 33729688)
- [dan-shen root extract co-treated with Andrographis paniculata extract] results in increased expression of PLK4 mRNA (PMID 33729688)
- [dan-shen root extract co-treated with Andrographis paniculata extract] inhibits the reaction [[Oxygen deficiency co-treated with Blood Glucose deficiency co-treated with Particulate Matter] results in decreased expression of PML mRNA] (PMID 33729688)
- [dan-shen root extract co-treated with Andrographis paniculata extract] results in increased expression of PRC1 mRNA (PMID 33729688)
- [dan-shen root extract co-treated with Andrographis paniculata extract] results in increased expression of PSCA mRNA (PMID 33729688)
- [dan-shen root extract co-treated with Andrographis paniculata extract] results in increased expression of PTTG1 mRNA (PMID 33729688)
- [dan-shen root extract co-treated with Andrographis paniculata extract] inhibits the reaction [[Oxygen deficiency co-treated with Blood Glucose deficiency co-treated with Particulate Matter] results in increased expression of PYCARD mRNA] (PMID 33729688)
- [dan-shen root extract co-treated with Andrographis paniculata extract] inhibits the reaction [[Oxygen deficiency co-treated with Blood Glucose deficiency co-treated with Particulate Matter] results in increased expression of PYCARD protein] (PMID 33729688)
- [dan-shen root extract co-treated with Andrographis paniculata extract] results in increased expression of RAB11FIP1 mRNA (PMID 33729688)
- [dan-shen root extract co-treated with Andrographis paniculata extract] results in increased expression of RAB6B mRNA (PMID 33729688)
- [dan-shen root extract co-treated with Andrographis paniculata extract] inhibits the reaction [[Oxygen deficiency co-treated with Blood Glucose deficiency co-treated with Particulate Matter] results in decreased expression of RACGAP1 mRNA] (PMID 33729688)
- [dan-shen root extract co-treated with Andrographis paniculata extract] results in increased expression of RAD51 mRNA (PMID 33729688)
- [dan-shen root extract co-treated with Andrographis paniculata extract] results in increased expression of RAD54L mRNA (PMID 33729688)
- [dan-shen root extract co-treated with Andrographis paniculata extract] inhibits the reaction [[Oxygen deficiency co-treated with Blood Glucose deficiency co-treated with Particulate Matter] results in decreased expression of RGD1309362 mRNA] (PMID 33729688)
- [dan-shen root extract co-treated with Andrographis paniculata extract] inhibits the reaction [[Oxygen deficiency co-treated with Blood Glucose deficiency co-treated with Particulate Matter] results in decreased expression of RIGI mRNA] (PMID 33729688)
- [dan-shen root extract co-treated with Andrographis paniculata extract] results in increased expression of RMI2 mRNA (PMID 33729688)
- [dan-shen root extract co-treated with Andrographis paniculata extract] inhibits the reaction [[Oxygen deficiency co-treated with Blood Glucose deficiency co-treated with Particulate Matter] results in decreased expression of RN7SL1 mRNA] (PMID 33729688)
- [dan-shen root extract co-treated with Andrographis paniculata extract] inhibits the reaction [[Oxygen deficiency co-treated with Blood Glucose deficiency co-treated with Particulate Matter] results in decreased expression of RNF213 mRNA] (PMID 33729688)
- [dan-shen root extract co-treated with Andrographis paniculata extract] results in increased expression of RRM2 mRNA (PMID 33729688)
- [dan-shen root extract co-treated with Andrographis paniculata extract] inhibits the reaction [[Oxygen deficiency co-treated with Blood Glucose deficiency co-treated with Particulate Matter] results in decreased expression of RSAD2 mRNA] (PMID 33729688)
- [dan-shen root extract co-treated with Andrographis paniculata extract] inhibits the reaction [[Oxygen deficiency co-treated with Blood Glucose deficiency co-treated with Particulate Matter] results in decreased expression of RT1-S3 mRNA] (PMID 33729688)
- [dan-shen root extract co-treated with Andrographis paniculata extract] inhibits the reaction [[Oxygen deficiency co-treated with Blood Glucose deficiency co-treated with Particulate Matter] results in decreased expression of RTP4 mRNA] (PMID 33729688)
- [dan-shen root extract co-treated with Andrographis paniculata extract] inhibits the reaction [[Oxygen deficiency co-treated with Blood Glucose deficiency co-treated with Particulate Matter] results in decreased expression of SAMD9 mRNA] (PMID 33729688)
- [dan-shen root extract co-treated with Andrographis paniculata extract] results in increased expression of SCAMP5 mRNA (PMID 33729688)
- [dan-shen root extract co-treated with Andrographis paniculata extract] results in increased expression of SERPINB8 mRNA (PMID 33729688)
- [dan-shen root extract co-treated with Andrographis paniculata extract] results in increased expression of SGO1 mRNA (PMID 33729688)
- [dan-shen root extract co-treated with Andrographis paniculata extract] results in increased expression of SGO2 mRNA (PMID 33729688)
- [dan-shen root extract co-treated with Andrographis paniculata extract] inhibits the reaction [[Oxygen deficiency co-treated with Blood Glucose deficiency co-treated with Particulate Matter] results in decreased expression of SHCBP1 mRNA] (PMID 33729688)
- [dan-shen root extract co-treated with Andrographis paniculata extract] results in increased expression of SHROOM1 mRNA (PMID 33729688)
- [dan-shen root extract co-treated with Andrographis paniculata extract] inhibits the reaction [[Oxygen deficiency co-treated with Blood Glucose deficiency co-treated with Particulate Matter] results in decreased expression of SIGLEC1 mRNA] (PMID 33729688)
- [dan-shen root extract co-treated with Andrographis paniculata extract] results in increased expression of SKA1 mRNA (PMID 33729688)
- [dan-shen root extract co-treated with Andrographis paniculata extract] inhibits the reaction [[Oxygen deficiency co-treated with Blood Glucose deficiency co-treated with Particulate Matter] results in decreased expression of SP110 mRNA] (PMID 33729688)
- [dan-shen root extract co-treated with Andrographis paniculata extract] results in increased expression of SPAG5 mRNA (PMID 33729688)
- [dan-shen root extract co-treated with Andrographis paniculata extract] results in increased expression of SPC24 mRNA (PMID 33729688)
- [dan-shen root extract co-treated with Andrographis paniculata extract] results in increased expression of SPC25 mRNA (PMID 33729688)
- [dan-shen root extract co-treated with Andrographis paniculata extract] results in increased expression of SPP1 mRNA (PMID 33729688)
- [dan-shen root extract co-treated with Andrographis paniculata extract] inhibits the reaction [[Oxygen deficiency co-treated with Blood Glucose deficiency co-treated with Particulate Matter] results in decreased expression of STAT1 mRNA] (PMID 33729688)
- [dan-shen root extract co-treated with Andrographis paniculata extract] inhibits the reaction [[Oxygen deficiency co-treated with Blood Glucose deficiency co-treated with Particulate Matter] results in decreased expression of STAT2 mRNA] (PMID 33729688)
- [dan-shen root extract co-treated with Andrographis paniculata extract] inhibits the reaction [[Oxygen deficiency co-treated with Blood Glucose deficiency co-treated with Particulate Matter] results in decreased expression of STK35 mRNA] (PMID 33729688)
- [dan-shen root extract co-treated with Andrographis paniculata extract] results in increased expression of STRA6L mRNA (PMID 33729688)
- [dan-shen root extract co-treated with Andrographis paniculata extract] inhibits the reaction [[Oxygen deficiency co-treated with Blood Glucose deficiency co-treated with Particulate Matter] results in decreased expression of TCEAL7 mRNA] (PMID 33729688)
- [dan-shen root extract co-treated with Andrographis paniculata extract] results in increased expression of TCF19 mRNA (PMID 33729688)
- [dan-shen root extract co-treated with Andrographis paniculata extract] results in increased expression of TK1 mRNA (PMID 33729688)
- [dan-shen root extract co-treated with Andrographis paniculata extract] inhibits the reaction [[Oxygen deficiency co-treated with Blood Glucose deficiency co-treated with Particulate Matter] results in decreased expression of TMPRSS2 mRNA] (PMID 33729688)
- [dan-shen root extract co-treated with Andrographis paniculata extract] results in decreased expression of and results in decreased secretion of TNF protein (PMID 33729688)
- [dan-shen root extract co-treated with Andrographis paniculata extract] inhibits the reaction [[Oxygen deficiency co-treated with Blood Glucose deficiency co-treated with Particulate Matter] results in decreased expression of TOP2A mRNA] (PMID 33729688)
- [dan-shen root extract co-treated with Andrographis paniculata extract] inhibits the reaction [[Oxygen deficiency co-treated with Blood Glucose deficiency co-treated with Particulate Matter] results in decreased expression of TPX2 mRNA] (PMID 33729688)
- [dan-shen root extract co-treated with Andrographis paniculata extract] results in increased expression of TRAIP mRNA (PMID 33729688)
- [dan-shen root extract co-treated with Andrographis paniculata extract] results in increased expression of TREM2 mRNA (PMID 33729688)
- [dan-shen root extract co-treated with Andrographis paniculata extract] inhibits the reaction [[Oxygen deficiency co-treated with Blood Glucose deficiency co-treated with Particulate Matter] results in decreased expression of TRIM21 mRNA] (PMID 33729688)
- [dan-shen root extract co-treated with Andrographis paniculata extract] results in increased expression of TRIP13 mRNA (PMID 33729688)
- [dan-shen root extract co-treated with Andrographis paniculata extract] inhibits the reaction [[Oxygen deficiency co-treated with Blood Glucose deficiency co-treated with Particulate Matter] results in decreased expression of TROAP mRNA] (PMID 33729688)
- [dan-shen root extract co-treated with Andrographis paniculata extract] results in increased expression of TTK mRNA (PMID 33729688)
- [dan-shen root extract co-treated with Andrographis paniculata extract] inhibits the reaction [[Oxygen deficiency co-treated with Blood Glucose deficiency co-treated with Particulate Matter] results in decreased expression of UBA7 mRNA] (PMID 33729688)
- [dan-shen root extract co-treated with Andrographis paniculata extract] inhibits the reaction [[Oxygen deficiency co-treated with Blood Glucose deficiency co-treated with Particulate Matter] results in decreased expression of UBD mRNA] (PMID 33729688)
- [dan-shen root extract co-treated with Andrographis paniculata extract] results in increased expression of UBE2C mRNA (PMID 33729688)
- [dan-shen root extract co-treated with Andrographis paniculata extract] inhibits the reaction [[Oxygen deficiency co-treated with Blood Glucose deficiency co-treated with Particulate Matter] results in decreased expression of UBE2L6 mRNA] (PMID 33729688)
- [dan-shen root extract co-treated with Andrographis paniculata extract] results in increased expression of UHRF1 mRNA (PMID 33729688)
- [dan-shen root extract co-treated with Andrographis paniculata extract] inhibits the reaction [[Oxygen deficiency co-treated with Blood Glucose deficiency co-treated with Particulate Matter] results in decreased expression of USP18 mRNA] (PMID 33729688)
- [dan-shen root extract co-treated with Andrographis paniculata extract] results in increased expression of WNT4 mRNA (PMID 33729688)
- [dan-shen root extract co-treated with Andrographis paniculata extract] inhibits the reaction [[Oxygen deficiency co-treated with Blood Glucose deficiency co-treated with Particulate Matter] results in decreased expression of XAF1 mRNA] (PMID 33729688)
- [dan-shen root extract co-treated with Andrographis paniculata extract] inhibits the reaction [[Oxygen deficiency co-treated with Blood Glucose deficiency co-treated with Particulate Matter] results in decreased expression of ZBP1 mRNA] (PMID 33729688)
- [dan-shen root extract co-treated with Andrographis paniculata extract] results in increased expression of ZFP951 mRNA (PMID 33729688)
- [dan-shen root extract co-treated with Andrographis paniculata extract] inhibits the reaction [[Oxygen deficiency co-treated with Blood Glucose deficiency co-treated with Particulate Matter] results in decreased expression of ZNFX1 mRNA] (PMID 33729688)

Effects on cell and tissue processes:
- [dan-shen root extract co-treated with Andrographis paniculata extract] results in decreased response to ischemia, in Heart (PMID 33729688)
